Ubiquitous AP-1 Adaptor complex, sigma1a variant
Organism: Mus musculus
Complex Portal accession: CPX-5141
Also called: AP-1 complex; AP-1A complex; AP-1 complex, sigma1a variant; Adaptor protein complex 1
Assembly: Heterotetramer

Adaptor complex that orchestrates the formation of membrane coats that mediate cargo selection and vesicle budding, for example by linking clathrin to the membrane surface of trans-Golgi network vesicles. Also recruits proteins involved in downstream vesicle functions such as motility, vesicle tethering and fusion with the target organelle. Required for the biogenesis of specialised organelles of the endosomal-lysosomal system, such as melanosomes and platelet dense granules. Once Rab32 (Q9CZE3) and Rab38 (Q8QZZ8) are activated by BLOC-3 (CPX-5083), they interact with AP-3 (CPX-5145 and CPX-5146), AP-1 and BLOC-2 (CPX-5084) complexes which function as adaptor complexes on early/recycling endosome tubules, where cargoes are loaded into vesicles or transport intermediates and transported to nascent melanosomes and platelet dense granules.

Properties: Member of the adaptor protein (AP) complex family, which includes AP-1, AP-2, AP-3, AP-4 and AP-5 complex. All AP complexes are made of four different types of adaptin chains: one small sigma chain; one medium mu chain; and two large chains, a beta and gamma in AP-1, alpha in AP-2, delta in AP-3, epsilon in AP-4 and zeta in AP-5. AP complexes also share similar structure, constituted of an 90 x 70 x 70 A globular core or head flanked by two approximately 30 A globular appendages or ears. The stalk or hinge that joins the head to the ears is thought to be flexible because the disposition of the ears with respect to the head can vary.

Gene Ontology: vesicle-mediated transport (GO:0016192); lysosomal membrane (GO:0005765); AP-1 adaptor complex (GO:0030121); trans-Golgi network membrane (GO:0032588); clathrin binding (GO:0030276); early endosome (GO:0005769); platelet dense granule organization (GO:0060155); melanosome assembly (GO:1903232); cargo adaptor activity (GO:0140312)

Components:
- Ap1b1 (AP-1 complex subunit beta-1, UniProt O35643), 1 copy
- Ap1g1 (AP-1 complex subunit gamma-1, UniProt P22892), 1 copy
- Ap1m1 (AP-1 complex subunit mu-1, UniProt P35585), 1 copy
- Ap1s1 (AP-1 complex subunit sigma-1A, UniProt P61967), 1 copy

Evidence: biological system reconstruction evidence based on inference from background scientific knowledge used in manual assertion (ECO:0005547)
References: PMID 19057675, PMID 25387275, PMID 23247405, PMID 10611976